Caption: Mechanistic rationale for the formation of (±)-1 and (±)-14: 15 was obtained by the oxidative addition of Pd0 to (±)-2; pathway A: C–H activation pathway by highly electrophilic Ar–Pd species; pathway B: Generation of a syn β-hydride (Hb) by a Pd-enolate; Pathway C: Formation of (±)-iso-linoxepin 14 by a syn β-hydride elimination of Ha; conditions: a) PdCl2 (20 mol %), PPh3 (44 mol %) NEt3 (10 equiv), microwave radiation, DMF, 130 °C, 7 h, 74 %; b) PdCl2 (20 mol %), PPh3 (44 mol %), CsOAc (10.0 equiv), DMF, 75 °C, 4 h, 78 %.
Paper: Total Synthesis of (+)-Linoxepin by Utilizing the Catellani Reaction. Harald Weinstabl, et al. Angew Chem Int Ed Engl. 2013 May 10;52(20):5305-5308. PMC3715096, S7
Pathway figure: Total Synthesis of (+)-Linoxepin by Utilizing the Catellani Reaction
